Organism: Homo sapiens
Source: TRRUST v2
Content: regulatory links found by sentence-based text mining and checked by hand

Activated targets (1):
- PDCD5 (programmed cell death 5): PMID 24173774

Repressed targets (1):
- PMAIP1 (phorbol-12-myristate-13-acetate-induced protein 1): PMID 22144178

Targets, direction not stated (1):
- PGR (progesterone receptor): PMID 20463357

Transcription factor: KLF9 (KLF transcription factor 9)
